MNXR166884: reaction in the MetaNetX namespace

Reaction: acetyl-CoA (MNXM1104266) + ergosta-5,7,22,24(28)-tetraen-3beta-ol (MNXM1109) = CoA (MNXM727276) + ergosta-5,7,22,24(28)-tetraen-3beta-yl acetate (MNXM97109)
Mass and charge balanced.
Compounds:
- acetyl-CoA (MNXM1104266; chebi:57288), C23H34N7O17P3S, charge -4, SMILES CC(=O)SCCNC(=O)CCNC(=O)[C@H](O)C(C)(C)COP(=O)([O-])OP(=O)([O-])OC[C@H]1O[C@@H](N2C=NC3=C2N=CN=C3N)[C@H](O)[C@@H]1OP(=O)([O-])[O-]
- ergosta-5,7,22,24(28)-tetraen-3beta-ol (MNXM1109; chebi:18249), C28H42O, charge 0, SMILES C=C(/C=C/[C@@H](C)[C@H]1CC[C@H]2C3=CC=C4C[C@@H](O)CC[C@]4(C)[C@H]3CC[C@]12C)C(C)C
- CoA (MNXM727276; chebi:57287), C21H32N7O16P3S, charge -4, SMILES CC(C)(COP(=O)([O-])OP(=O)([O-])OC[C@H]1O[C@@H](N2C=NC3=C2N=CN=C3N)[C@H](O)[C@@H]1OP(=O)([O-])[O-])[C@@H](O)C(=O)NCCC(=O)NCCS
- ergosta-5,7,22,24(28)-tetraen-3beta-yl acetate (MNXM97109; chebi:64971), C30H44O2, charge 0, SMILES C=C(/C=C/[C@@H](C)[C@H]1CC[C@H]2C3=CC=C4C[C@@H](OC(C)=O)CC[C@]4(C)[C@H]3CC[C@]12C)C(C)C

The same reaction in each source database:
- Rhea 33527: ergosta-5,7,22,24(28)-tetraen-3beta-ol + acetyl-CoA = ergosta-5,7,22,24(28)-tetraen-3beta-yl acetate + CoA
